RUVBL2: innate immunity interactions
Curated in InnateDB. Organism: Homo sapiens.

- BMI1 interacts with RUVBL2 (physical association). coimmunoprecipitation, epithelial cell, prostate gland, PMID 24457600; affinity chromatography technology, PMID 24457600
- CTNNB1 physically interacts with RUVBL2 (physical interaction). gst pull down, PMID 11080158; coimmunoprecipitation, kidney cell line, PMID 11080158; coimmunoprecipitation, PMID 15829968; pull down, PMID 11080158
- HINT1 physically interacts with RUVBL2 (physical interaction). gst pull down, PMID 16014379; anti tag coimmunoprecipitation, kidney cell line, PMID 16014379; pull down, PMID 16014379
- KAT5 physically interacts with RUVBL2 (physical interaction). tandem affinity purification, epithelial cell, cervical cancer cell line, PMID 14966270
- MECOM interacts with RUVBL2 (physical association). anti bait coimmunoprecipitation, epithelial cell, ovary adenocarcinoma cell line, PMID 23858473
- RNF2 interacts with RUVBL2 (physical association). anti bait coimmunoprecipitation, epithelial cell, prostate gland, PMID 24457600; affinity chromatography technology, PMID 24457600
- RUVBL2 interacts with Stat3 (physical association). pull down, epithelial cell, embryonic kidney cell line, PMID 24013128
- RUVBL2 physically interacts with DMAP1 (physical interaction). tandem affinity purification, epithelial cell, cervical cancer cell line, PMID 14966270
- RUVBL2 physically interacts with RUVBL1 (physical interaction). two hybrid, PMID 11080158; gst pull down, PMID 11080158; anti tag coimmunoprecipitation, kidney cell line, PMID 11080158; gst pull down, PMID 16014379; pull down, PMID 17157868; pull down, PMID 17636026; pull down, PMID 10966108; two hybrid, PMID 10524211; pull down, PMID 11080158
- RUVBL2 physically interacts with RUVBL2 (physical interaction). gst pull down, PMID 11080158; anti tag coimmunoprecipitation, kidney cell line, PMID 11080158; two hybrid, PMID 21988832
- RUVBL2 physically interacts with TBP (physical interaction). gst pull down, PMID 11080158; pull down, PMID 11080158
- SUZ12 interacts with RUVBL2 (physical association). anti bait coimmunoprecipitation, epithelial cell, prostate gland, PMID 24457600; affinity chromatography technology, PMID 24457600
- YWHAE interacts with RUVBL2 (physical association). anti tag coimmunoprecipitation, epithelial cell, embryonic kidney cell line, PMID 20462248; affinity chromatography technology, PMID 20462248